norisoboldine
Rattus norvegicus, Comparative Toxicogenomics Database, MeSH C464745

Norisoboldine results in increased expression of mRNA:
- Cyp1a1 (PMID 26221077)

Norisoboldine results in decreased expression of mRNA:
- Vegfa (PMID 26221077)

Interactions in context:
- [norisoboldine co-treated with COL2A1 protein co-treated with Freund's Adjuvant] results in decreased expression of IL17A protein (PMID 25481498)
- [norisoboldine co-treated with COL2A1 protein co-treated with Freund's Adjuvant] results in decreased expression of TGFB1 protein (PMID 25481498)
- [norisoboldine co-treated with COL2A1 protein co-treated with Freund's Adjuvant] results in increased expression of IL10 protein (PMID 25481498)
- norisoboldine inhibits the reaction [[COL2A1 protein co-treated with Freund's Adjuvant] results in increased expression of IL1B protein] (PMID 25481498)
- norisoboldine inhibits the reaction [[COL2A1 protein co-treated with Freund's Adjuvant] results in increased expression of IL6 protein] (PMID 25481498)
- norisoboldine inhibits the reaction [[COL2A1 protein co-treated with Freund's Adjuvant] results in increased expression of RORC mRNA alternative form] (PMID 25481498)
- norisoboldine inhibits the reaction [[COL2A1 protein co-treated with Freund's Adjuvant] results in increased expression of TNF protein] (PMID 25481498)
- norisoboldine promotes the reaction [[COL2A1 protein co-treated with Freund's Adjuvant] results in increased expression of FOXP3 mRNA] (PMID 25481498)
- alpha-naphthoflavone inhibits the reaction [norisoboldine results in increased expression of CYP1A1 mRNA] (PMID 26221077)
- alpha-naphthoflavone inhibits the reaction [norisoboldine results in decreased expression of VEGFA mRNA] (PMID 26221077)
